An enzyme

Reaction
  ent-copalyl diphosphate = ent-pimara-9(11),15-diene + diphosphate

Reactions in KEGG
  ent-Copalyl diphosphate <=> ent-Pimara-9(11),15-diene + Diphosphate (R09681)

Substrates
  ent-copalyl diphosphate

Products
  ent-pimara-9(11),15-diene; diphosphate

This enzyme is ent-pimara-9(11),15-diene synthase.
EC 4.2.3.31
Class: Lyases > Carbon-oxygen lyases > Acting on phosphates
Systematic name: ent-copalyl-diphosphate diphosphate-lyase [ent-pimara-9(11),15-diene-forming]
Also called: PMD synthase

Comment
  This enzyme is involved in the biosynthesis of the diterpenoid viguiepinol and requires Mg2+, Co2+, Zn2+ or Ni2+ for activity.

Orthologs
  ent-pimara-9(11),15-diene synthase (K22052)

History
  EC 4.2.3.31 created 2008

References
  Ikeda C et al. Functional analysis of eubacterial ent-copalyl diphosphate synthase and pimara-9(11),15-diene synthase with unique primary sequences. J Biochem 141:37-45 (2007) PMID:17148547
